POLN: pathway-derived functional interactions
Reactome functional interaction network. Organism: Homo sapiens.

POLN is functionally linked, without direction, to [same complex, shared input] FAAP100, FAAP20, FAAP24, FANCA, FANCB, FANCC, FANCD2, FANCE, FANCF, FANCG, FANCI, FANCL, FANCM, RPS27A, UBA52, UBB, UBC.